A biochemical reaction

## Equation
3-Hydroxypropanoate + NAD+ <=> 3-Oxopropanoate + NADH + H+

## Compounds
NAD+ (C00003, C21H28N7O14P2)
NADH (C00004, C21H29N7O14P2)
H+ (C00080, H)
3-Oxopropanoate (C00222, C3H4O3)
3-Hydroxypropanoate (C01013, C3H6O3)

## Substrate-product pairs
NAD+ / NADH (RC00001)
3-Oxopropanoate / 3-Hydroxypropanoate (RC00087)

## Pathways
beta-Alanine metabolism (map00410)
Propanoate metabolism (map00640)
Metabolic pathways (map01100)
Microbial metabolism in diverse environments (map01120)
Carbon metabolism (map01200)

## Modules
Malonate semialdehyde pathway, propanoyl-CoA => acetyl-CoA (M00013)

Name of this reaction: 3-hydroxypropanoate:NAD+ oxidoreductase
KEGG reaction R01608

## Enzymes
3-hydroxypropionate dehydrogenase (EC 1.1.1.59)

## Orthologs
3-hydroxyisobutyrate/3-hydroxypropionate dehydrogenase (HPD1, K23146): Arabidopsis AT4G20930

## Cross-references
RHEA: 13360
